GGA2 (SGD:S000001150)
GO-CAM causal activity model. Organism: Saccharomyces cerevisiae S288C.

Annotated activities:
- GGA2 acts in protein transport to vacuole involved in ubiquitin-dependent protein catabolic process via the multivesicular body sorting pathway [mutant phenotype: PMID 15039776]
- GGA2 acts in Golgi to endosome transport [mutant phenotype: PMID 15039776]
- GGA2 acts in Golgi to vacuole transport [mutant phenotype: PMID 10747088]
- GGA2 has phosphatidylinositol-4-phosphate binding [mutant phenotype: PMID 18287542]
- GGA2 has ubiquitin binding [direct assay: PMID 15039776]
Other statements:
- GGA2 (located in trans-Golgi network) [direct assay: PMID 10747088]